a 1-O-alkyl-2-acyl-sn-glycero-3-phosphocholine + sphing-4-enine = a 1-O-alkyl-sn-glycero-3-phosphocholine + an N-acylsphing-4-enine + H(+)
Rhea reaction RHEA:44660

Left side:
- a 1-O-alkyl-2-acyl-sn-glycero-3-phosphocholine [2-acyl-1-alkyl-sn-glycero-3-phosphocholine]: CHEBI:36702; formula C9H18NO7PR2, charge 0; SMILES *C(=O)O[C@H](CO[1*])COP(=O)([O-])OCC[N+](C)(C)C
- sphing-4-enine [sphingosine(1+)]: CHEBI:57756; formula C18H38NO2, charge 1; SMILES CCCCCCCCCCCCC/C=C/[C@@H](O)[C@@H]([NH3+])CO
Right side:
- a 1-O-alkyl-sn-glycero-3-phosphocholine [1-alkyl-sn-glycero-3-phosphocholine]: CHEBI:30909; formula C8H19NO6PR, charge 0; SMILES *OC[C@@H](O)COP(=O)([O-])OCC[N+](C)(C)C
- an N-acylsphing-4-enine [N-acylsphingosine]: CHEBI:52639; formula C19H36NO3R, charge 0; SMILES [1*]C(=O)N[C@@H](CO)[C@H](O)/C=C/CCCCCCCCCCCCC
- H(+) [hydron]: CHEBI:15378; formula H, charge 1; SMILES [H+]
Reaction SMILES (left to right): *C(=O)O[C@H](CO[1*])COP(=O)([O-])OCC[N+](C)(C)C.CCCCCCCCCCCCC/C=C/[C@@H](O)[C@@H]([NH3+])CO>>*OC[C@@H](O)COP(=O)([O-])OCC[N+](C)(C)C.[1*]C(=O)N[C@@H](CO)[C@H](O)/C=C/CCCCCCCCCCCCC.[H+]
Status: approved, chemically balanced.
